A KEGG ortholog group

Functional classification:
  KEGG Orthology (KO) > Brite Hierarchies > Protein families: signaling and cellular processes > Transporters
  Transporters > Other transporters > Others

The ortholog described above: transmembrane protein EpsG
KEGG ortholog K19419
Symbol: epsG

Genes in model organisms:
  Bacillus subtilis subsp. subtilis 168: epsG

Cross-references:
  TC: 9.B.183.1.9
